Ursodeoxycholic Acid
organism not stated, Comparative Toxicogenomics Database, MeSH D014580

Ursodeoxycholic Acid results in decreased secretion of protein:
- IFNG, IL2, IL4 (PMID 8568266)

Ursodeoxycholic Acid results in increased localization of protein:
- NR3C1 (PMID 1359888)

Interactions in context:
- Ursodeoxycholic Acid inhibits the reaction [Thapsigargin results in increased expression of BIRC5 protein] (PMID 12609713)
- Ursodeoxycholic Acid inhibits the reaction [Thapsigargin results in increased activity of CASP12 protein] (PMID 12609713)
- Ursodeoxycholic Acid inhibits the reaction [EGF results in increased activity of HRAS protein] (PMID 12839936)
- Ursodeoxycholic Acid inhibits the reaction [NR3C1 protein binds to RELA protein] (PMID 11577102)
- Ursodeoxycholic Acid results in increased activity of and results in increased localization of NR3C1 protein (PMID 11577102)

Effects on cell and tissue processes:
- Ursodeoxycholic Acid inhibits the reaction [Glycochenodeoxycholic Acid results in increased apoptotic process], in Hepatocytes, Cells, Cultured (PMID 11450444)
- Ursodeoxycholic Acid inhibits the reaction [Thapsigargin results in increased apoptotic process], in Hepatocytes, Cell Line, Tumor (PMID 12609713)
- Ursodeoxycholic Acid results in decreased cell population proliferation, in Cell Line, Tumor (PMID 9770722)
